Familial hypercholesterolemia - homozygous
Organism: Homo sapiens
Source: DisGeNet, disease

Members (6):
ABCG5, ABCG8, APOB, LDLR, LDLRAP1, PCSK9